Adenosyl cobinamide (cpd03918) in ModelSEED biochemistry

formula C58H84CoN16O11, charge 1, mass 1240.0; SMILES CC1=C2[N]3[C@H]([C@H](CC(N)=O)[C@@]2(C)CCC(=O)NC[C@@H](C)O)[C@]2(C)[N+]4=C(C(C)=C5[N+]6=C(C=C7[N+](=C1[C@@H](CCC(N)=O)C7(C)C)[Co-2]364[CH2][C@H]1O[C@@H](n3cnc4c(N)ncnc43)[C@H](O)[C@@H]1O)[C@@H](CCC(N)=O)[C@]5(C)CC(N)=O)[C@@H](CCC(N)=O)[C@]2(C)CC(N)=O; InChIKey KQZHSHCNBBCLJA-QMUWONGRSA-P

Synonyms: 5'-deoxy-5'-adenosylcobinamide; Adenosylcobinamide; AdoCbi; adenosylcob(III)inamide; adenosylcobinamide

KEGG C06508; MetaCyc ADENOSYLCOBINAMIDE; ChEBI 2480; BiGG adocbi

Formed in:
- 1-Aminopropan-2-ol + Adenosylcobyric acid <=> H2O + Adenosyl cobinamide (rxn03541, EC 3.5.1.90)
- ATP + H+ + Cobinamide => Triphosphate + Adenosyl cobinamide (rxn05029, EC 2.5.1.17)
- ATP + 1-Aminopropan-2-ol + Adenosylcobyric acid <=> ADP + Phosphate + H+ + Adenosyl cobinamide (rxn05054, EC 6.3.1.10)
- H2O + ATP + Cobinamide => Phosphate + PPi + Adenosyl cobinamide (rxn10090)
- ATP + Adenosylcobyric acid + 1-Aminopropan-2-ol <=> ADP + Phosphate + H+ + Adenosyl cobinamide (rxn19001, EC 6.3.1.10)
- 2 ATP + Reduced-Flavoproteins + 2 Cbi(II) <=> H+ + 2 Triphosphate + 2 Adenosyl cobinamide + Oxidized-Flavoproteins (rxn42230, EC 2.5.1.17)
- 2 ATP + 2 H+ + 2 [corrinoid adenosyltranferase]-cob(I)inamide <=> 2 Triphosphate + 2 Adenosyl cobinamide + 2 RH (rxn46140)
- 2 ATP + Reduced electron-transferring flavoprotein + 2 Cbi(II) <=> 3 H+ + 2 Triphosphate + 2 Adenosyl cobinamide + oxidized [electron-transfer flavoprotein] (rxn48927)
- ATP + cob(I)inamide-[corrinoid adenosyltransferase] <=> Triphosphate + Adenosyl cobinamide + apo-[corrinoid adenosyltransferase] (rxn54342)
- 2 H2O + 2 ATP + Reduced electron-transferring flavoprotein + 2 Cbi(II) <=> 2 Phosphate + 2 PPi + 3 H+ + 2 Adenosyl cobinamide + oxidized [electron-transfer flavoprotein] (rxn56176)
Consumed in:
- ATP + Adenosyl cobinamide <=> ADP + H+ + Adenosyl cobinamide phosphate (rxn03536, EC 2.7.1.156)
- GTP + Adenosyl cobinamide <=> GDP + H+ + Adenosyl cobinamide phosphate (rxn04413, EC 2.7.1.156)
- Adenosyl cobinamide + Purine-Triphosphates <=> H+ + Adenosyl cobinamide phosphate + Purine-Diphosphates (rxn17672, EC 2.7.1.156)
- H2O + Adenosyl cobinamide <=> Adenosylcobyric acid + 1-Aminopropan-2-ol (rxn20710, EC 3.5.1.90)
- NTP + Adenosyl cobinamide <=> H+ + NDP + Adenosyl cobinamide phosphate (rxn48476)